SLC17A7 (Homo sapiens): relations recorded in Comparative Toxicogenomics Database
This database curates links between chemicals and genes. Its gene-to-gene pairs are inferred by rule, often only because both genes are linked to the same chemical, so the cited papers may not show a direct effect.

SLC17A7 has its expression controlled by BDNF [PMID 33713149]; FGF2 [PMID 32733202]; GDNF [PMID 33713149]; TGFB1 [PMID 30165855]; TGFB3 [PMID 33713149].
SLC17A7 is affected by 17beta-estradiol [PMID 30165855]; 3',5'-cyclic AMP [PMID 33713149]; BKM120 [PMID 36139627]; L-ascorbic acid [PMID 33713149]; Licochalcone B [PMID 33647349]; Resveratrol [PMID 23557933]; Silver [PMID 27593553]; Tetrachlorobisphenol A [PMID 31326446]; aflatoxin B1 [PMID 30157460]; all-trans-retinoic acid [PMID 31600526]; aristolochic acid A [PMID 33212167]; benzo[a]pyrene [PMID 27901495, 30157460]; bis(2-ethylhexyl) phthalate [PMID 31163220]; cisplatin [PMID 27392435]; clothianidin [PMID 31626844]; ethylparaben [PMID 37690743]; ivermectin [PMID 32959892]; lead(0) [PMID 28903495]; niclosamide [PMID 36318118]; raloxifene hydrochloride [PMID 15849065]; sotorasib [PMID 36139627]; trametinib [PMID 36139627]; urethane [PMID 28818685]; valproic acid [PMID 21427059, 23179753, 25979313, 28001369, 29154799, 32428529].